Automatic matches of the figure's words to Homo sapiens gene names (unchecked): TLR3, TLR8, TLR7, STAT1, STAT2
Automatic matches of the figure's words to Mus musculus gene names (unchecked): Tlr3, Tlr8, Tlr7, Stat1, Stat2, Rig1

Caption: Schematic representation of NiV innate immune modulation in humans. NiV uses several immune modulation mechanisms to alter type I interferon (IFN-I) production and signaling. TLR and RLR detection of NiV RNA leads to IFN-I and IFN-stimulated gene (ISG) activation; however, several NiV proteins interfere in this process at different levels: NiV-V can prevent RIG-I, MDA5, and LGP2 stimulation. Conjointly with NiV P, NiV-V can also prevent STAT phosphorylation. NiV-N can inhibit STAT dimerization and also its nuclear importation. In addition, NiV-W prevents STAT1 and STAT2 nuclear exportation. NiV-M induces the degradation of TRIM6, thus preventing IKKε ubiquitination (Ub), oligomerization, and phosphorylation (P). NiV-C inhibits IKKα/β dimerization, necessary to activate IRF3 and IRF7, and in the same pathway, NiV-W protein inhibits nuclear transport of phosphorylated IRF3/7 dimers. Altogether, these mechanisms prevent the expression of IFN-I and ISG genes.
Paper: Henipavirus Immune Evasion and Pathogenesis Mechanisms: Lessons Learnt from Natural Infection and Animal Models. Philip Lawrence, et al. Viruses. 2022 May;14(5):936. PMC9146692, F3
Pathway figure: Henipavirus Immune Evasion and Pathogenesis Mechanisms: Lessons Learnt from Natural Infection and Animal Models
